Curated chemical-gene interactions, Comparative Toxicogenomics Database
Organism: Homo sapiens

Interactions in context:
- [MOCOS gene SNP results in decreased oxidation of Mercaptopurine] which results in decreased chemical synthesis of the compound (PMID 29935280)

Compound: 6-thiouric acid (MeSH C010352)
